# HADHB deficiency
KEGG variant 3032v1, Homo sapiens
Type: Loss of function
Gene: HADHB  trifunctional enzyme subunit beta, mitochondrial isoform 1 precursor

## Variations
* mutations; OmimVar: 143450

## Networks
* beta-Oxidation in mitochondria (nt06020)

## Diseases
* Mitochondrial trifunctional protein deficiency (H01352)

## References
* Brackett JC et al. Two alpha subunit donor splice site mutations cause human trifunctional protein deficiency. J Clin Invest 95:2076-82 (1995) PMID:7738175
* Park HD et al. Two novel HADHB gene mutations in a Korean patient with mitochondrial trifunctional protein deficiency. Ann Clin Lab Sci 39:399-404 (2009)
